Reaction: S-adenosyl-L-homocysteine (MNXM1102167) + 2-O-methylguanosine2251 in 23S rRNA (MNXM14384) + H(+) (MNXM1) = S-adenosyl-L-methionine (MNXM1363767) + guanosine2251 in 23S rRNA (MNXM14399)
Mass and charge balanced.

The same reaction in each source database:
- MetaCyc: S-adenosyl-L-methionine + guanosine2251 in 23S rRNA => 2-O-methylguanosine2251 in 23S rRNA + S-adenosyl-L-homocysteine + H+
- ModelSEED: S-Adenosyl-L-methionine + 23S-rRNA-guanine-2551 = S-Adenosyl-homocysteine + H+ + 23S-rRNA-2-O-methylguanosine2251

Names: 23S rRNA (guanosine2251-2'-O)-methyltransferase; RXN-11588.c; S-adenosyl-L-methionine:23S rRNA (guanosine2251-2'-O-)-methyltransferase; rlmB (gene name); yifH (gene name); 23S rRNA (guanosine(2251)-2'-O)-methyltransferase
EC numbers: 2.1.1.185 (23S rRNA (guanosine(2251)-2'-O)-methyltransferase)
Source identifiers: MetaCyc RXN-11588, ModelSEED rxn21971
MetaNetX MNXR117029
